Organism: Homo sapiens
Source: Lambert2018, tfcat annot

Members (2):
1. CREG1, TRIM24

Category: DNA Binding;TF Binding: TF co-factor binding;TF Gene Candidate